# BBX
Organism: Homo sapiens
Identifier: Q8WY36
Protein name: HMG box transcription factor BBX

Regulation collected from pathway and interaction resources:
- PRKDC (DNA-dependent protein kinase catalytic subunit) acts on BBX [SPIKE; PMID 20068231]
- FOXA1 (Hepatocyte nuclear factor 3-alpha) regulates transcription of BBX [PAZAR, ReMap, DoRothEA confidence B; PMID 21572391]
- FOXP3 (Forkhead box protein P3) regulates transcription of BBX [HTRIdb; PMID 20554955]
- Binding partners, no direction known: APP [HINT, InnateDB; PMID 21244100, 21832049]

Intercellular roles and location: intracellular, transmembrane